Candidate Homo sapiens genes, from OCR of the figure and alias matching: WDTC1, MFAP1, HSD17B6

Caption: (A) MeHg directly interacts with the selenol group of selenocysteine. Due to its high electrophilicity, MeHg directly interacts with the selenol group (–SeH) of selenoccysteine (red arrow). Because this group is classically responsible for catalytic activity in several selenoproteins, loss of protein function is observed. (B) MeHg may impair the biosynthesis of selenocysteine. Selenocysteine (Sec) is crucial for the proper synthesis and functioning of selenoproteins. The biosynthesis of Sec occurs on its tRNA, and the pathway begins with the attachment of serine to Sec tRNA[Ser]Sec (event 1; catalyzed by seryl-tRNAsynthetase) in the presence of ATP. Phosphoseryl-tRNA kinase (event 2) phosphorylates the serine moiety to form an intermediate, phosphoseryl-tRNA[Ser]Sec (PSer-tRNA[Ser]Sec). Sec synthase (event 3) catalyzes the formation of Sec-tRNA[Ser]Sec, which is subsequently incorporated into selenoproteins during protein synthesis. This metabolic step requires the presence of selenophosphate (H2SePO3–), whose precursor is selenide (HSe-) (event 4). MeHg (CH3Hg+) directly interacts with selenide (red arrow), leading to a “selenium-deficient-like” condition, which lead to inappropriate selenoprotein synthesis (). For additional details on Sec biosynthesis, see . Abbreviations: Pi, inorganic phosphate; PPi, inorganic pyrophosphate.
Paper: Biomarkers of mercury toxicity: Past, present and future trends. Vasco Branco, et al. J Toxicol Environ Health B Crit Rev. 2017;20(3):119-154. PMC6317349, F5
Pathway figure: Potential mechanisms by which MeHg decreases selenoproteins’ homeostasis
